cpeb1b (ZFIN:ZDB-GENE-990927-1)
Organism: Danio rerio
Type: Gene Ontology causal activity model

Annotated activities:
- cpeb1b has RNA binding; input mos [physical interaction: PMID 20103830]
- cpeb1b has protein binding; input zar1 [physical interaction: PMID 27913641]